CTP biosynthesis via de novo pathway in Streptococcus gordonii (strain Challis / ATCC 35105 / BCRC 15272 / CH1 / DL1 / V288)

Class: Pyrimidine metabolism

Sub-pathway: UDP from UMP (UMPK route)
Step 1 of 1: Uridylate kinase, gene pyrH (SGO_1452), UniProt A8AY71, EC 2.7.4.22
  UMP + ATP = UDP + ADP [RHEA:24400]
  Regulation: Allosterically activated by GTP. Inhibited by UTP.
  Location: Cytoplasm
  Function: Catalyzes the reversible phosphorylation of UMP to UDP.
  Evidence for the pathway: by sequence model

Sub-pathway: CTP from UDP
Step 2 of 2: CTP synthase, gene pyrG (SGO_1748), UniProt A8AZ08, EC 6.3.4.2
  UTP + L-glutamine + ATP + H2O = CTP + L-glutamate + ADP + phosphate + 2 H(+) [RHEA:26426]
  L-glutamine + H2O = L-glutamate + NH4(+) [RHEA:15889]
  UTP + NH4(+) + ATP = CTP + ADP + phosphate + 2 H(+) [RHEA:16597]
  Regulation: Allosterically activated by GTP, when glutamine is the substrate; GTP has no effect on the reaction when ammonia is the substrate. The allosteric effector GTP functions by stabilizing the protein conformation that binds the tetrahedral intermediate(s) formed during glutamine hydrolysis. Inhibited by the product CTP, via allosteric rather than competitive inhibition.
  Function: Catalyzes the ATP-dependent amination of UTP to CTP with either L-glutamine or ammonia as the source of nitrogen. Regulates intracellular CTP levels through interactions with the four ribonucleotide triphosphates.
  Evidence for the pathway: by sequence model
